triptolide (part 2 of 3)
Mus musculus, Comparative Toxicogenomics Database, MeSH C001899

- STING1 protein affects the reaction [triptolide results in increased secretion of IL4 protein] (PMID 36520315)
- Chlormethiazole inhibits the reaction [triptolide results in increased expression of IL6 mRNA] (PMID 34758665)
- Chlormethiazole inhibits the reaction [triptolide results in increased expression of IL6 protein] (PMID 34758665)
- Fenofibrate inhibits the reaction [triptolide results in increased expression of IL6 mRNA] (PMID 31241159)
- pyrazole promotes the reaction [triptolide results in increased expression of IL6 mRNA] (PMID 34758665)
- pyrazole promotes the reaction [triptolide results in increased expression of IL6 protein] (PMID 34758665)
- triptolide promotes the reaction [Lipopolysaccharides results in increased expression of IL6 mRNA] (PMID 30633930)
- benzyloxycarbonylleucyl-leucyl-leucine aldehyde inhibits the reaction [triptolide results in decreased expression of IRS1 protein] (PMID 32061799)
- triptolide results in decreased expression of and results in decreased phosphorylation of IRS1 protein (PMID 32061799)
- mitoquinone inhibits the reaction [triptolide results in decreased expression of MFN2 protein] (PMID 30836114)
- [triptolide co-treated with tariquidar] results in increased activity of MIR141 protein (PMID 26134275)
- necrostatin-1 inhibits the reaction [[triptolide co-treated with Lipopolysaccharides] results in increased expression of MLKL protein] (PMID 30633930)
- necrostatin-1 inhibits the reaction [[triptolide co-treated with Lipopolysaccharides] results in increased expression of MLKL protein modified form] (PMID 30633930)
- [triptolide co-treated with Lipopolysaccharides] results in increased expression of MLKL protein (PMID 30633930)
- [triptolide co-treated with Lipopolysaccharides] results in increased expression of MLKL protein modified form (PMID 30633930)
- obeticholic acid inhibits the reaction [[triptolide co-treated with Lipopolysaccharides] results in increased expression of MPO protein] (PMID 36328986)
- [triptolide co-treated with Lipopolysaccharides] results in increased expression of MPO protein (PMID 36328986)
- triptolide promotes the reaction [Lipopolysaccharides results in increased expression of MPO mRNA] (PMID 30633930)
- triptolide results in increased expression of and results in increased phosphorylation of MTOR protein (PMID 26990902)
- 7,3'-dihydroxy-4'-methoxyisoflavone inhibits the reaction [triptolide results in decreased expression of NDUFB8 protein] (PMID 36436616)
- bergenin inhibits the reaction [triptolide results in decreased expression of NFE2L2 protein] (PMID 38735593)
- Fenofibrate inhibits the reaction [triptolide results in increased expression of NFE2L2 mRNA] (PMID 31241159)
- Fenofibrate inhibits the reaction [triptolide results in increased expression of NFE2L2 protein] (PMID 31241159)
- mitoquinone inhibits the reaction [triptolide results in decreased expression of and affects the localization of NFE2L2 protein] (PMID 30836114)
- NFE2L2 protein affects the reaction [bergenin inhibits the reaction [triptolide results in decreased expression of SOD1 protein]] (PMID 38735593)
- triptolide results in decreased expression of and affects the localization of NFE2L2 protein (PMID 30836114)
- TRP53 protein affects the reaction [triptolide results in decreased phosphorylation of NFKBIA protein] (PMID 31618665)
- GW 4064 inhibits the reaction [[triptolide co-treated with TNF protein] results in increased expression of NLRP3 protein] (PMID 36328986)
- [triptolide co-treated with Lipopolysaccharides] results in increased expression of NLRP3 mRNA (PMID 36328986)
- [triptolide co-treated with Lipopolysaccharides] results in increased expression of NLRP3 protein (PMID 36328986)
- [triptolide co-treated with TNF protein] results in increased expression of NLRP3 mRNA (PMID 36328986)
- [triptolide co-treated with TNF protein] results in increased expression of NLRP3 protein (PMID 36328986)
- Fenofibrate inhibits the reaction [triptolide results in increased expression of NOTCH1 mRNA] (PMID 31241159)
- NOTCH1 protein modified form inhibits the reaction [triptolide results in decreased expression of TXN protein] (PMID 30394310)
- NOTCH1 protein modified form inhibits the reaction [triptolide results in increased expression of PTEN protein] (PMID 30394310)
- NOTCH1 protein modified form inhibits the reaction [triptolide results in increased expression of TXNIP protein] (PMID 30394310)
- Fenofibrate inhibits the reaction [triptolide results in increased expression of NOTCH3 mRNA] (PMID 31241159)
- Fenofibrate inhibits the reaction [triptolide results in increased expression of NOTCH3 protein] (PMID 31241159)
- triptolide inhibits the reaction [Puromycin Aminonucleoside results in decreased expression of NPHS1 protein] (PMID 18509322)
- triptolide inhibits the reaction [Puromycin Aminonucleoside results in decreased expression of NPHS2 protein] (PMID 18509322)
- mitoquinone inhibits the reaction [triptolide results in decreased expression of NQO1 mRNA] (PMID 30836114)
- mitoquinone inhibits the reaction [triptolide results in decreased expression of NQO1 protein] (PMID 30836114)
- GW 4064 inhibits the reaction [[triptolide co-treated with TNF protein] results in decreased expression of NR0B2 protein] (PMID 36328986)
- Lipopolysaccharides promotes the reaction [triptolide results in decreased expression of NR0B2 mRNA] (PMID 30633930)
- obeticholic acid inhibits the reaction [[triptolide co-treated with Lipopolysaccharides] results in decreased expression of NR0B2 protein] (PMID 36328986)
- [triptolide co-treated with Lipopolysaccharides] results in decreased expression of NR0B2 protein (PMID 36328986)
- [triptolide co-treated with TNF protein] results in decreased expression of NR0B2 protein (PMID 36328986)
- Lipopolysaccharides promotes the reaction [triptolide results in decreased expression of NR1H4 mRNA] (PMID 30633930)
- obeticholic acid inhibits the reaction [[triptolide co-treated with Lipopolysaccharides] results in decreased expression of NR1H4 protein] (PMID 36328986)
- TRAJ18 protein affects the reaction [triptolide results in decreased expression of NR1H4 protein] (PMID 32987112)
- [triptolide co-treated with Lipopolysaccharides] results in decreased expression of NR1H4 mRNA (PMID 36328986)
- [triptolide co-treated with Lipopolysaccharides] results in decreased expression of NR1H4 protein (PMID 30633930, 36328986)
- [triptolide co-treated with TNF protein] results in decreased expression of NR1H4 protein (PMID 36328986)
- mitoquinone inhibits the reaction [triptolide results in decreased expression of OCLN mRNA] (PMID 30836114)
- mitoquinone inhibits the reaction [triptolide results in decreased expression of OCLN protein] (PMID 30836114)
- benzyloxycarbonyl-valyl-alanyl-aspartyl-fluoromethane inhibits the reaction [[triptolide co-treated with Lipopolysaccharides] results in increased expression of PARP1 protein modified form] (PMID 30633930)
- mitoquinone inhibits the reaction [triptolide results in increased cleavage of PARP1 protein] (PMID 30836114)
- [triptolide co-treated with Lipopolysaccharides] results in increased expression of PARP1 protein modified form (PMID 30633930)
- Lipopolysaccharides promotes the reaction [triptolide results in decreased expression of PCK1 mRNA] (PMID 30633930)
- triptolide promotes the reaction [Lipopolysaccharides results in decreased expression of PCK1 mRNA] (PMID 30633930)
- POR protein affects the susceptibility to triptolide (PMID 21596114)
- POR protein results in increased hydroxylation of and results in decreased abundance of triptolide (PMID 21596114)
- Resveratrol inhibits the reaction [triptolide affects the localization of and results in increased acetylation of PPARGC1A protein] (PMID 29723566)
- triptolide affects the localization of and results in increased acetylation of PPARGC1A protein (PMID 29723566)
- triptolide results in decreased expression of and results in decreased activity of PPARGC1A protein (PMID 29723566)
- triptolide inhibits the reaction [Dipyridamole inhibits the reaction [Lipopolysaccharides results in increased expression of PTGS2 protein]] (PMID 16765938)
- [triptolide co-treated with Lipopolysaccharides] results in increased expression of PYCARD mRNA (PMID 36328986)
- [triptolide co-treated with TNF protein] results in increased expression of PYCARD mRNA (PMID 36328986)
- Chlormethiazole inhibits the reaction [triptolide results in increased phosphorylation of RELA protein] (PMID 34758665)
- pyrazole promotes the reaction [triptolide results in increased phosphorylation of RELA protein] (PMID 34758665)
- TRP53 protein affects the reaction [triptolide results in decreased expression of RELA protein] (PMID 31618665)
- necrostatin-1 inhibits the reaction [[triptolide co-treated with Lipopolysaccharides] results in increased expression of RIPK1 protein] (PMID 30633930)
- [triptolide co-treated with Lipopolysaccharides] results in increased expression of RIPK1 protein (PMID 30633930)
- 7,3'-dihydroxy-4'-methoxyisoflavone inhibits the reaction [triptolide results in decreased expression of SDHB protein] (PMID 36436616)
- [triptolide co-treated with Resveratrol] results in increased expression of SIRT1 protein (PMID 29723566)
- Lipopolysaccharides promotes the reaction [triptolide results in decreased expression of SLC10A1 mRNA] (PMID 30633930)
- obeticholic acid inhibits the reaction [[triptolide co-treated with Lipopolysaccharides] results in decreased expression of SLC10A1 mRNA] (PMID 36328986)
- [triptolide co-treated with Lipopolysaccharides] results in decreased expression of SLC10A1 mRNA (PMID 36328986)
- [triptolide co-treated with Lipopolysaccharides] results in decreased expression of SLC10A1 protein (PMID 36328986)
- triptolide promotes the reaction [Lipopolysaccharides results in decreased expression of SLC10A1 mRNA] (PMID 30633930)
- TRP53 protein affects the reaction [triptolide results in decreased expression of SLC2A1 protein] (PMID 31618665)
- Lipopolysaccharides promotes the reaction [triptolide results in decreased expression of SLC2A2 mRNA] (PMID 30633930)
- TRP53 protein affects the reaction [triptolide results in decreased expression of SLC2A4 protein] (PMID 31618665)
- Lipopolysaccharides promotes the reaction [triptolide results in decreased expression of SLCO1B2 mRNA] (PMID 30633930)
- TRAJ18 protein affects the reaction [triptolide results in decreased expression of SLCO1B2 mRNA] (PMID 32987112)
- triptolide promotes the reaction [Lipopolysaccharides results in decreased expression of SLCO1B2 mRNA] (PMID 30633930)
- bergenin inhibits the reaction [triptolide results in decreased expression of SOD1 protein] (PMID 38735593)
- Estradiol inhibits the reaction [triptolide results in decreased expression of SOD1 protein] (PMID 38735593)
- triptolide results in increased expression of and affects the localization of STING1 protein (PMID 36520315)
- mitoquinone inhibits the reaction [triptolide results in decreased expression of TJP1 mRNA] (PMID 30836114)
- mitoquinone inhibits the reaction [triptolide results in decreased expression of TJP1 protein] (PMID 30836114)
- Chlormethiazole inhibits the reaction [triptolide results in increased expression of TNF mRNA] (PMID 34758665)
- Chlormethiazole inhibits the reaction [triptolide results in increased expression of TNF protein] (PMID 34758665)
- Fenofibrate inhibits the reaction [triptolide results in increased expression of TNF mRNA] (PMID 31241159)
- pyrazole promotes the reaction [triptolide results in increased expression of TNF mRNA] (PMID 34758665)
- pyrazole promotes the reaction [triptolide results in increased expression of TNF protein] (PMID 34758665)
- triptolide promotes the reaction [Lipopolysaccharides results in increased expression of TNF mRNA] (PMID 30633930)
- 7,3'-dihydroxy-4'-methoxyisoflavone inhibits the reaction [triptolide results in increased expression of TNNI3 protein] (PMID 36436616)
- TRP53 gene mutant form inhibits the reaction [triptolide results in increased secretion of TNNI3 protein] (PMID 30009776)
- triptolide results in increased expression of and results in increased phosphorylation of TRP53 protein (PMID 31618665)
- TRP53 gene mutant form results in decreased susceptibility to triptolide (PMID 30009776)
- TRP53 protein affects the reaction [triptolide results in increased expression of and results in increased phosphorylation of TRP53 protein] (PMID 31618665)
- 7,3'-dihydroxy-4'-methoxyisoflavone inhibits the reaction [triptolide results in decreased expression of UQCRC2 protein] (PMID 36436616)

Effects on cell and tissue processes:
- NOTCH1 protein modified form inhibits the reaction [triptolide results in decreased activation of protein kinase B activity], in Liver (PMID 30394310)
- triptolide results in decreased activation of protein kinase B activity, in Skin, Melanocytes, Cell Line, Tumor (PMID 26420756)
- triptolide results in decreased activation of protein kinase B activity, in Liver (PMID 30394310)
- triptolide results in increased apoptotic DNA fragmentation, in Blood, Cell Line, Tumor (PMID 26990902)
- benzoylcarbonyl-aspartyl-glutamyl-valyl-aspartyl-fluoromethyl ketone inhibits the reaction [triptolide results in increased apoptotic process], in Blood, Cell Line, Tumor (PMID 26990902)
- benzyloxycarbonyl-leucyl-glutamyl-histidyl-aspartic acid fluoromethyl ketone inhibits the reaction [triptolide results in increased apoptotic process], in Blood, Cell Line, Tumor (PMID 26990902)
- bergenin inhibits the reaction [triptolide results in increased apoptotic process], in Ovary (PMID 38735593)
- bergenin inhibits the reaction [triptolide results in increased apoptotic process], in Granulosa Cells, Cell Line (PMID 38735593)
- Estradiol inhibits the reaction [triptolide results in increased apoptotic process], in Ovary (PMID 38735593)
- ferrostatin-1 inhibits the reaction [triptolide results in increased apoptotic process], in Seminiferous Tubules, Spermatocytes (PMID 38960301)
- mitoquinone inhibits the reaction [triptolide results in increased apoptotic process], in Testis (PMID 30836114)
- NFE2L2 protein affects the reaction [bergenin inhibits the reaction [triptolide results in increased apoptotic process]], in Granulosa Cells, Cell Line (PMID 38735593)
- TRAJ18 protein affects the reaction [triptolide results in increased apoptotic process], in Liver (PMID 32987112, 36520315)
- TRAJ18 protein affects the reaction [[triptolide results in increased apoptotic process] which results in increased cleavage of CASP3 protein], in Liver (PMID 36520315)
- [triptolide co-treated with Lipopolysaccharides] results in increased apoptotic process, in Liver (PMID 36328986)
- triptolide results in increased apoptotic process, in Blood, Cell Line, Tumor (PMID 26990902)
- triptolide results in increased apoptotic process, in Testis (PMID 30836114)
- triptolide results in increased apoptotic process, in Liver (PMID 32987112, 36520315)
- triptolide results in increased apoptotic process, in Seminiferous Tubules, Spermatocytes (PMID 38960301)
- triptolide results in increased apoptotic process, in Ovary (PMID 38735593)
- triptolide results in increased apoptotic process, in Granulosa Cells, Cell Line (PMID 38735593)
- [triptolide results in increased apoptotic process] which results in increased cleavage of CASP3 protein, in Liver (PMID 36520315)
- XDH protein inhibits the reaction [bergenin inhibits the reaction [triptolide results in increased apoptotic process]], in Granulosa Cells, Cell Line (PMID 38735593)
- triptolide results in decreased ATP biosynthetic process, in Sertoli Cells, Cell Line (PMID 29723566)
- Resveratrol inhibits the reaction [triptolide results in decreased ATP hydrolysis activity], in Testis (PMID 29723566)
- triptolide results in decreased ATP hydrolysis activity, in Testis (PMID 29723566)
- triptolide results in increased autophagosome assembly, in Blood, Cell Line, Tumor (PMID 26990902)
- triptolide results in increased autophagy, in Blood, Cell Line, Tumor (PMID 26990902)
- benzyloxycarbonyl-valyl-alanyl-aspartyl-fluoromethane inhibits the reaction [[triptolide co-treated with Lipopolysaccharides] affects bile acid metabolic process], in Serum (PMID 30633930)
- benzyloxycarbonyl-valyl-alanyl-aspartyl-fluoromethane inhibits the reaction [[[triptolide co-treated with Lipopolysaccharides] affects bile acid metabolic process] which results in increased secretion of Bile Acids and Salts], in Serum (PMID 30633930)
- necrostatin-1 inhibits the reaction [[triptolide co-treated with Lipopolysaccharides] affects bile acid metabolic process], in Serum (PMID 30633930)
- necrostatin-1 inhibits the reaction [[[triptolide co-treated with Lipopolysaccharides] affects bile acid metabolic process] which results in increased secretion of Bile Acids and Salts], in Serum (PMID 30633930)
- obeticholic acid inhibits the reaction [[[triptolide co-treated with Lipopolysaccharides] results in increased bile acid metabolic process] which results in increased abundance of Bile Acids and Salts], in Serum (PMID 36328986)
- [triptolide co-treated with Lipopolysaccharides] affects bile acid metabolic process, in Serum (PMID 30633930)
- [[triptolide co-treated with Lipopolysaccharides] affects bile acid metabolic process] which results in increased secretion of Bile Acids and Salts, in Serum (PMID 30633930)
- [triptolide co-treated with Lipopolysaccharides] results in increased bile acid metabolic process, in Serum (PMID 36328986)
- [[triptolide co-treated with Lipopolysaccharides] results in increased bile acid metabolic process] which results in increased abundance of Bile Acids and Salts, in Serum (PMID 36328986)
- [[triptolide co-treated with Lipopolysaccharides] results in increased bile acid metabolic process] which results in increased abundance of hyodeoxycholic acid, in Serum (PMID 36328986)
- [[triptolide co-treated with Lipopolysaccharides] results in increased bile acid metabolic process] which results in increased abundance of muricholic acid, in Serum (PMID 36328986)
- [[triptolide co-treated with Lipopolysaccharides] results in increased bile acid metabolic process] which results in increased abundance of Taurochenodeoxycholic Acid, in Serum (PMID 36328986)
- [[triptolide co-treated with Lipopolysaccharides] results in increased bile acid metabolic process] which results in increased abundance of Taurocholic Acid, in Serum (PMID 36328986)
- [[triptolide co-treated with Lipopolysaccharides] results in increased bile acid metabolic process] which results in increased abundance of Taurodeoxycholic Acid, in Serum (PMID 36328986)
- [[triptolide co-treated with Lipopolysaccharides] results in increased bile acid metabolic process] which results in increased abundance of ursodoxicoltaurine, in Serum (PMID 36328986)
- triptolide affects calcium ion homeostasis, in Blood, Cell Line, Tumor (PMID 26990902)
- Fenofibrate inhibits the reaction [triptolide affects carnitine metabolic process], in Liver, Serum (PMID 31241159)
- GW 6471 promotes the reaction [triptolide affects carnitine metabolic process], in Liver, Serum (PMID 31241159)
- triptolide affects carnitine metabolic process, in Liver, Serum (PMID 31241159)
- triptolide results in increased cell death, in Sertoli Cells, Cell Line (PMID 29723566)
- triptolide results in decreased cell growth, in Sertoli Cells, Cell Line (PMID 29723566)
- triptolide inhibits the reaction [Chlorine results in increased cell migration], in Lung, Neutrophils (PMID 25497111)
- TRAJ18 protein affects the reaction [triptolide results in increased cell population proliferation], in Bile Ducts (PMID 32987112)
- triptolide results in decreased cell population proliferation, in Muscle Fibers, Skeletal, Cell Line, Cell Nucleus (PMID 32061799)
- triptolide results in increased cell population proliferation, in Bile Ducts (PMID 32987112)
- benzyloxycarbonylvalyl-alanyl-aspartyl fluoromethyl ketone inhibits the reaction [triptolide results in decreased cellular metabolic process], in Spermatocytes, Cell Line (PMID 38960301)
- bergenin inhibits the reaction [triptolide results in decreased cellular metabolic process], in Granulosa Cells, Cell Line (PMID 38735593)
- ferrostatin-1 inhibits the reaction [triptolide results in decreased cellular metabolic process], in Spermatocytes, Cell Line (PMID 38960301)
- GPX4 protein inhibits the reaction [triptolide results in decreased cellular metabolic process], in Spermatocytes, Cell Line (PMID 38960301)
- RSL3 compound inhibits the reaction [triptolide results in decreased cellular metabolic process], in Spermatocytes, Cell Line (PMID 38960301)
- triptolide results in decreased cellular metabolic process, in Muscle Fibers, Skeletal, Cell Line, Cell Nucleus (PMID 32061799)
- triptolide results in decreased cellular metabolic process, in Spermatocytes, Cell Line (PMID 38960301)
- triptolide results in decreased cellular metabolic process, in Granulosa Cells, Cell Line (PMID 38735593)
- mitoquinone inhibits the reaction [triptolide results in increased cellular response to DNA damage stimulus], in Testis (PMID 30836114)
- triptolide results in increased cellular response to DNA damage stimulus, in Testis (PMID 30836114)
- 4-phenylbutyric acid inhibits the reaction [[triptolide affects cholesterol metabolic process] which results in increased abundance of Cholesterol], in Serum (PMID 36520315)
- TRAJ18 protein affects the reaction [[triptolide affects cholesterol metabolic process] which results in increased abundance of Cholesterol], in Serum (PMID 32987112)
- triptolide affects cholesterol metabolic process, in Serum (PMID 32987112, 36520315)
- [triptolide affects cholesterol metabolic process] which results in increased abundance of Cholesterol, in Serum (PMID 32987112, 36520315)
- triptolide affects dendritic cell homeostasis, in Liver (PMID 36520315)
- ferrostatin-1 inhibits the reaction [[triptolide results in increased detection of oxidative stress] which results in decreased abundance of Glutathione], in Spermatocytes, Cell Line (PMID 38960301)
- ferrostatin-1 inhibits the reaction [[triptolide results in increased detection of oxidative stress] which results in decreased abundance of Glutathione], in Testis (PMID 38960301)
- ferrostatin-1 inhibits the reaction [[triptolide results in increased detection of oxidative stress] which results in increased abundance of 4-hydroxy-2-nonenal], in Spermatocytes (PMID 38960301)
- ferrostatin-1 inhibits the reaction [[triptolide results in increased detection of oxidative stress] which results in increased abundance of Malondialdehyde], in Spermatocytes, Cell Line (PMID 38960301)
- ferrostatin-1 inhibits the reaction [[triptolide results in increased detection of oxidative stress] which results in increased abundance of Malondialdehyde], in Testis (PMID 38960301)
- triptolide results in increased detection of oxidative stress, in Testis (PMID 38960301)
- triptolide results in increased detection of oxidative stress, in Spermatocytes, Cell Line (PMID 38960301)
- [triptolide results in increased detection of oxidative stress] which results in decreased abundance of Glutathione, in Spermatocytes, Cell Line (PMID 38960301)
- [triptolide results in increased detection of oxidative stress] which results in decreased abundance of Glutathione, in Testis (PMID 38960301)
- [triptolide results in increased detection of oxidative stress] which results in increased abundance of 4-hydroxy-2-nonenal, in Spermatocytes (PMID 38960301)
- [triptolide results in increased detection of oxidative stress] which results in increased abundance of Malondialdehyde, in Testis (PMID 38960301)
- [triptolide results in increased detection of oxidative stress] which results in increased abundance of Malondialdehyde, in Spermatocytes, Cell Line (PMID 38960301)
- [triptolide affects generation of ovulation cycle rhythm] which results in increased diestrus, in Vagina (PMID 38735593)
- triptolide inhibits the reaction [INS protein results in increased establishment of protein localization to plasma membrane], in 3T3-L1 Cells (PMID 30591588)
- triptolide inhibits the reaction [[INS protein results in increased establishment of protein localization to plasma membrane] which affects the localization of SLC2A4 protein], in 3T3-L1 Cells (PMID 30591588)
- mitoquinone inhibits the reaction [triptolide results in decreased establishment of Sertoli cell barrier], in Testis (PMID 30836114)
- triptolide results in decreased establishment of Sertoli cell barrier, in Testis (PMID 30836114)
- triptolide affects estrous cycle, in Vagina (PMID 27022166)
- [triptolide affects generation of ovulation cycle rhythm] which results in decreased estrus, in Vagina (PMID 38735593)
- bergenin inhibits the reaction [triptolide affects generation of ovulation cycle rhythm], in Vagina (PMID 38735593)
- Estradiol inhibits the reaction [triptolide affects generation of ovulation cycle rhythm], in Vagina (PMID 38735593)
- triptolide affects generation of ovulation cycle rhythm, in Vagina (PMID 38735593)
- [triptolide affects generation of ovulation cycle rhythm] which results in decreased proestrus, in Vagina (PMID 38735593)
- [triptolide affects generation of ovulation cycle rhythm] which results in increased metestrus, in Vagina (PMID 38735593)
- triptolide results in decreased glucose catabolic process to lactate, in Sertoli Cells, Cell Line (PMID 34087332)
- benzyloxycarbonyl-valyl-alanyl-aspartyl-fluoromethane inhibits the reaction [[triptolide co-treated with Lipopolysaccharides] results in decreased glucose homeostasis], in Serum (PMID 30633930)
- benzyloxycarbonyl-valyl-alanyl-aspartyl-fluoromethane inhibits the reaction [[[triptolide co-treated with Lipopolysaccharides] results in decreased glucose homeostasis] which results in decreased abundance of Blood Glucose], in Serum (PMID 30633930)
- Lipopolysaccharides promotes the reaction [triptolide results in decreased glucose homeostasis], in Serum (PMID 30633930)
- Lipopolysaccharides promotes the reaction [[triptolide results in decreased glucose homeostasis] which results in decreased abundance of Blood Glucose], in Serum (PMID 30633930)
- necrostatin-1 inhibits the reaction [[triptolide co-treated with Lipopolysaccharides] results in decreased glucose homeostasis], in Serum (PMID 30633930)
